feaR regulon
Escherichia coli str. K-12 substr. MG1655, Abasy Atlas

Regulator gene: b1384, DNA-binding transcriptional activator FeaR

Activated targets (2):
- feaB (b1385), FeaB: strong evidence
- tynA (b1386), TynA: strong evidence
